Pathway figure: Drugs that regulate hepatic bile acid and other organic solute uptake, synthesis, detoxification and secretion
Paper: New Perspectives For The Treatment Of Cholestasis (Lessons from basic science applied clinically). James L. Boyer. J Hepatol. ;46(3):365-371. PMC1847591, F1
Automatic matches of the figure's words to Homo sapiens gene names (unchecked): CYP7A1, CYP3A4, SULT2A1

Caption: Drugs that regulate hepatic bile acid and other organic solute uptake, synthesis, detoxification and secretion. The figure illustrates their action as nuclear receptor ligands that inhibit or stimulate transcription of key transporters and enzymes in this pathway. UDCA = ursodeoxycholic acid; Rif = Rifampicin; PB = phenobarbital
